his-16 (WB:WBGene00001890)
Organism: Caenorhabditis elegans
Type: Gene Ontology causal activity model

Annotated activities:
- his-12 acts in innate immune response [mutant phenotype: PMID 16968778]
- his-12 acts in defense response to Gram-negative bacterium [mutant phenotype: PMID 16968778]